MNXR149888: flavone synthase I

Reaction: 2-oxoglutarate + a flavanone + O2 = CO2 + succinate + a flavone + H2O
Mass and charge balanced.
EC numbers: 1.14.20.5 (flavone synthase I)

The same reaction in each source database:
- MetaCyc RXN-8000: a flavanone + 2-oxoglutarate + dioxygen => a flavone + succinate + CO2 + H2O
